Caption: Schematic model for the possible E2 uptake pathways in leukocytes. (A) In human, SHBG is mainly produced by the liver than released into the bloodstream. From the bloodstream SHBG can be sequestered into various tissues, including lymphoid tissues. (B) According to the’free hormone hypothesis’, the transport of E2 through the plasma membrane takes place by passive diffusion. The classical cytoplasmic forms of ERα and ERβ – upon binding the hormone – act as inducers/regulators of transcription in the nucleus. (Pathway 1). E2, dissociated from SHBG, can also bind to a cell surface receptor (mER) and induce rapid signal transduction events such as increase of intracellular cAMP and calcium levels, activation of ERK, MAPK, PI3K or Akt pathways. It can also be internalized and either used by metabolizing enzymes or act as a regulator of transcription through classical ERs. In the investigated immune cells either the truncated ERα46, as an integral membrane protein, or other palmitoylated, membrane-associated forms of ERs, and GPR30 may also function as mER (Pathway 2). SHBG with the bound E2 can bind to a membrane receptor and be internalized through an endocytic pathway. One possible candidate for this receptor (RSHBG) is ERα46, which is expressed in human lymphocytes and monocytes. In other cell types (such as neurons, fibroblasts, etc.), megalin (LRP2) may also function as RSHBG (Pathway 3).
Paper: Sex hormone-binding globulin provides a novel entry pathway for estradiol and influences subsequent signaling in lymphocytes via membrane receptor. Andrea Balogh, et al. Sci Rep. 2019;9:4. PMC6327036, F7
Pathway figure: Schematic model for the possible E2 uptake pathways in leukocytes
